Organism: Homo sapiens
Source: CORUM
Cell line: liver
Purification: affinity chromatography technology; molecular sieving; ion exchange chromatography
Reference: PMID 6342668

Subunits (2):
- ADH1B (alcohol dehydrogenase 1B (class I), beta polypeptide): All-trans-retinol dehydrogenase [NAD(+)] ADH1B
- ADH1C (alcohol dehydrogenase 1C (class I), gamma polypeptide): Alcohol dehydrogenase 1C

Complex: ADH1B-ADH1C complex
The zinc-dependent medium chain alcohol dehydrogenases are cytosolic, dimeric isoenzymes that catalyze the NAD-(H)-dependent, reversible oxidation of alcohols to their corresponding aldehydes or ketones.
Functions: alcohol dehydrogenase (NAD+) activity
